alanine (PW123590)

Organism: Homo sapiens
Category: Signaling

Compounds and other labels in the diagram
	 3,5,7,9,11,13,15-Heptaoxo-hexadecanoyl-[acp]; 7,9,12-Octaketide intermediate 1